Candidate Homo sapiens genes, from OCR of the figure and alias matching: STAT3, GZMB, IL10

Caption: NK cells show diversified responses in the presence of IL-10. (A) Alone, reduced expression of IFN-γ and granzyme B, in addition to its ability to prevent apoptosis via STAT3 signaling pathway. (B) In combination with IL-15, increased expression of IL-10. (C) The virokine cmvIL-10 mediates NK cells activation which resulted in enhanced IFN-γ expression.
Paper: The Effect of Unconventional Cytokine Combinations on NK-Cell Responses to Viral Infection. David E. Ochayon, et al. Front Immunol. 2021;12:645850. PMC8017335, F5
Pathway figure: NK cells show diversified responses in the presence of IL-10
